Organism: Homo sapiens

Regulation collected from pathway and interaction resources:
- UCHL1 (Ubiquitin carboxyl-terminal hydrolase isozyme L1) activates [this gene product] [DIP, KEGG-MEDICUS, SPIKE; PMID 20439756, 17145710]
- UCHL3 (Ubiquitin carboxyl-terminal hydrolase isozyme L3) activates [this gene product] [SIGNOR, SPIKE; PMID 26235645, 17145710]
- USP7 (Ubiquitin C-terminal hydrolase 7) activates [this gene product] [SIGNOR, SPIKE; PMID 26235645, 17145710]
- ACVR1 (Activin receptor type-1) acts on [this gene product] [HPRD, PhosphoPoint; PMID 15761153]
- BMPR1B (Bone morphogenetic protein receptor type-1B) acts on [this gene product] [HPRD, PhosphoPoint; PMID 15761153]
- MAP3K1 (Mitogen-activated protein kinase kinase kinase 1) acts on [this gene product] [PhosphoPoint, SPIKE; PMID 14743216]
- MAP3K3 (Mitogen-activated protein kinase kinase kinase 3) acts on [this gene product] [PhosphoPoint, SPIKE; PMID 14743216]
- MAST2 (Microtubule-associated serine/threonine-protein kinase 2) acts on [this gene product] [HPRD, PhosphoPoint; PMID 14764729]
- TGFBR1 (TGF-beta receptor type-1) acts on [this gene product] [HPRD, PhosphoPoint; PMID 15761153]
- USP9X (Ubiquitin carboxyl-terminal hydrolase 9X) activates [this gene product] [SIGNOR; PMID 26235645]
- Signalling regulators without a cited paper, each acts on [this gene product]: ATM [SPIKE]; RIPK3 [PhosphoPoint]
- Signalling regulators without a cited paper, each activates [this gene product]: EIF1, EIF1AX, EIF2S2, EIF5, EIF5B, EIF6, RPS6KB1 [Wang]
- CREB1 (Cyclic AMP-responsive element-binding protein 1) induces transcription of [this gene product] [ExTRI, NTNU.Curated; PMID 24646001]
- Phosphorylation at Ser65 by PINK1 [PhosphoSite]
- Phosphorylation at Thr66 by PINK1 [PhosphoSite]
- Binding partners, no direction known: CDC6 [HPRD, SPIKE; PMID 10995389, 17145710]; DAZAP2 [HPRD, HuRI, IntAct, SPIKE; PMID 16189514, 25416956, 32296183, 16713569]; GGA1 [HPRD, SPIKE; PMID 15143060, 17145710]; GGA3 [HPRD, SPIKE; PMID 15039775, 17145710]; IKBKG [DIP, SPIKE; PMID 17101977, 19675569, 21455180, 21455181, 14743216]; KANSL3 [HPRD, SPIKE; PMID 16169070]; MARK3 [DIP, Lit-BM-17; PMID 17726107]; NBR1 [DOMINO, SPIKE; PMID 19427866, 19250911]; NEDD4 [DIP, SPIKE; PMID 25438670, 17719543]; POLH [DOMINO, HPRD; PMID 17304240]; PSMD4 [DIP, HINT; PMID 16007098, 15826667, 35271311]; RABGEF1 [HPRD, SPIKE; PMID 15143060]; RAD23A [DIP, HuRI; PMID 16007098, 23562397, 23823328]; RIGI [DIP, DOMINO; PMID 17460044, 24590070, 18636086]; RNF11 [HINT, HPRD, IntAct, Lit-BM-17, SPIKE; PMID 14755250, 15231748, 32814053, 16189514]; RNF168 [DIP, HINT, SPIKE; PMID 22266820, 26503038, 29330428, 17145710]; RPS10 [HINT, Wang; PMID 29401259]; RPS12 [HINT, Wang; PMID 23636399, 25957688, 26155016, 27665925, 28723557, 28732596, 29143818, 29401259, 29875412, 31080011, 31160784, 32268098, 32680882, 32687489, 32744497, 32883864, 32908316, 32995777, 33009412, 33208940, 33289941, 33908345, 34516797, 35489072, 35732735, 36259929, 36321656, 36951107, 37020024, 37733586, 37802027, 38227611, 38287194, 38641729]; RPS24 [HINT, Wang; PMID 28723557]; [this gene product] [DIP, HINT, HPRD; PMID 19465916, 20133640, 21455180, 21455181, 22367539, 11733996, 20655260, 20802491, 21266548, 29330428, 35778416]; RPS29 [HINT, Wang; PMID 29401259]; SMAD1 [HINT, HPRD; PMID 11438941, 15761153]; SMAD2 [HPRD, SPIKE; PMID 15231748, 15761153]; SMURF2 [DIP, HPRD; PMID 25438670, 14755250]; SQSTM1 [DIP, DOMINO, InnateDB, SPIKE; PMID 16007098, 17389358, 25686248, 19427866, 12857745, 19427028]; TAB2 [DIP, SPIKE; PMID 22158122, 14743216]; TP53 [DIP, DOMINO; PMID 12640129, 17470788, 17592138, 18172499, 18359851, 18413597, 18695251, 19196987, 19556538, 19805293, 20173098, 21857681, 22056774, 24667498, 17290220]; TRAF2 [DIP, SPIKE; PMID 20577214, 14743216]; TRAF6 [DIP, HINT, SPIKE; PMID 19091944, 19675569, 26068852, 14743216, 28024152]; UBA1 [DIP, HINT, KEGG; PMID 17597759, 21209336, 30279270, 35271311]
- Binding partners, no direction known: UBA52 [DIP, Wang; PMID 19465916, 20133640, 21455180, 21455181, 22367539]; UBB [DIP, Wang; PMID 19465916, 20133640, 21455180, 21455181, 22367539]; UBC [DIP, HINT, KEGG, Wang; PMID 19465916, 20133640, 21455180, 21455181, 22367539, 19850743, 35271311]; UBE2D2 [DIP, HINT, Lit-BM-17; PMID 18264111, 20152160, 22902369, 32350255]; UBE2L3 [DIP, KEGG; PMID 18264111, 21532592]; UBQLN1 [DIP, HuRI; PMID 16007098, 23823328]; VPS36 [DIP, Lit-BM-17; PMID 17057716]

Intercellular roles and location: ecm, extracellular, intracellular

Target: RPS27A
Identifier: P62979
Protein name: Ubiquitin-ribosomal protein eS31 fusion protein